Organism: Haloarcula marismortui (strain ATCC 43049 / DSM 3752 / JCM 8966 / VKM B-1809) (Halobacterium marismortui)

Sub-pathway: 5-aminolevulinate from L-glutamyl-tRNA(Glu)
Step 1 of 2: Glutamyl-tRNA reductase, gene hemA (rrnAC1708), UniProt Q5V1I8, EC 1.2.1.70
  (S)-4-amino-5-oxopentanoate + tRNA(Glu) + NADP(+) = L-glutamyl-tRNA(Glu) + NADPH + H(+) [RHEA:12344]
  Function: Catalyzes the NADPH-dependent reduction of glutamyl-tRNA(Glu) to glutamate 1-semialdehyde (GSA).
  Evidence for the pathway: by sequence model
Step 2 of 2: Glutamate-1-semialdehyde 2,1-aminomutase, gene hemL (rrnAC2628), UniProt Q5UZ90, EC 5.4.3.8
  (S)-4-amino-5-oxopentanoate = 5-aminolevulinate [RHEA:14265]
  Cofactors: pyridoxal 5'-phosphate
  Location: Cytoplasm
  Evidence for the pathway: by sequence model

Pathway: protoporphyrin-IX biosynthesis (porphyrin-containing compound metabolism) in Haloarcula marismortui (strain ATCC 43049 / DSM 3752 / JCM 8966 / VKM B-1809) (Halobacterium marismortui).
